# Kif21a-Tubb3 complex
Organism: Mus musculus
Source: CORUM 5.0

Subunits:
1. Kif21a
2. Tubb3